Bid (MGI:MGI:108093)
GO-CAM causal activity model. Organism: Mus musculus.

Annotated activities:
- Bid acts causally upstream of or within protein insertion into mitochondrial outer membrane [mutant phenotype: PMID 11369777]
- Bid acts causally upstream of or within release of cytochrome c from mitochondria (occurs in liver; occurs in hepatocyte) [mutant phenotype: PMID 11369777]
- Bid acts causally upstream of or within positive regulation of apoptotic process [direct assay: PMID 8918887]
- Bid acts causally upstream of or within mitochondrial outer membrane permeabilization [genetic interaction: PMID 20436477]
- Bid acts causally upstream of or within regulation of G1/S transition of mitotic cell cycle [mutant phenotype: PMID 15855651]
- Bid acts causally upstream of or within mitochondrial ATP synthesis coupled electron transport [mutant phenotype: PMID 26219591]
- Bid acts causally upstream of or within regulation of cell population proliferation [mutant phenotype: PMID 15855651]
- Bid acts causally upstream of or within regulation of apoptotic process [genetic interaction: PMID 8918887]
- Bid acts causally upstream of or within extrinsic apoptotic signaling pathway (occurs in liver) [mutant phenotype: PMID 10476969]
- Bid acts causally upstream of or within positive regulation of mitochondrial membrane potential [mutant phenotype: PMID 26219591]
- Bid acts causally upstream of or within negative regulation of intrinsic apoptotic signaling pathway in response to DNA damage [mutant phenotype: PMID 26219591]
- PR:000026785 acts causally upstream of or within release of cytochrome c from mitochondria [direct assay: PMID 9873064]
- Bid acts causally upstream of or within positive regulation of apoptotic signaling pathway [direct assay: PMID 8918887]
- Bid acts causally upstream of or within obsolete positive regulation of cysteine-type endopeptidase activity [mutant phenotype: PMID 12011074]
- PR:000026785 acts causally upstream of or within apoptotic mitochondrial changes [direct assay: PMID 9727492]
- Bid acts causally upstream of or within regulation of cell population proliferation (occurs in liver) [mutant phenotype: PMID 15855651]
- Bid acts causally upstream of or within regulation of mitochondrial membrane permeability involved in apoptotic process [genetic interaction: PMID 23744079]
- Bid acts causally upstream of or within hepatocyte apoptotic process [genetic interaction: PMID 20436477]
- Bid acts causally upstream of or within positive regulation of fibroblast apoptotic process [direct assay: PMID 8918887]
- Bid has protein binding; input Bcl2l1 [physical interaction: PMID 8918887]
- Bid has protein binding; input Mtch2 [physical interaction: PMID 20436477]
- Bid has protein binding; input Bcl2 [physical interaction: PMID 8918887]
- Bid has protein binding; input Bax [physical interaction: PMID 8918887]
Other statements:
- Bid (located in cytoplasm) [direct assay: PMID 9873064]
- Bid (located in cytosol (part of liver; part of hepatocyte)) [direct assay: PMID 11369777]
- Bid (located in cytosol (part of neuron; part of sympathetic nervous system)) [direct assay: PMID 11980919]
- Bid (located in cytosol) [direct assay: PMID 8918887]
- Bid (located in membrane) [direct assay: PMID 8918887]
- Bid (located in mitochondrion (part of liver; part of hepatocyte)) [direct assay: PMID 11369777]
- Bid (located in mitochondrion) [high throughput direct assay: PMID 18614015]
- PR:000026785 (located in mitochondrial membrane) [direct assay: PMID 9873064]